Organism: Homo sapiens
Source: CORUM
Cell line: HeLa cells
Purification: coimmunoprecipitation
Reference: PMID 15695522

Subunits (3):
- SRSF6 (serine and arginine rich splicing factor 6): Serine/arginine-rich splicing factor 6
- TRA2B (transformer 2 beta homolog): Transformer-2 protein homolog beta
- SRSF9 (serine and arginine rich splicing factor 9): Serine/arginine-rich splicing factor 9

Complex: TRA2B1-SRSF9-SRSF6 complex
Tau (Mapt) exons 2 and 10, which are misregulated in neurodegenerative diseases, are partly regulated by silencers which bind a SRp30c-SRp55 complex that either recruits or antagonizes htra2beta1. SRp30c is also known as SRSF9, and SRp55 as SRSF6. To confirm the three factors acting as a complex, co-immunoprecipitations of the three proteins were done. It could be shown that htra2beta1 (a variant of TRA2B) interacts with SRp55 and SRp30c interacts with both SRp55 and htra2beta1. A variant of TRA2B (TRA2B1) was used.
Synonyms: TRA2B1-SRP30C-SRP55 complex
Functions: regulation of RNA splicing; regulation of mRNA splicing, via spliceosome
Disease: TAU-mutations that affect exon 10 splicing cause frontotemporal dementia (FTDP). TAU-exon 2 is significantly reduced in myotonic dystrophy type 1, whose symptoms include dementia.
